Curated chemical-gene interactions, Comparative Toxicogenomics Database (part 5 of 6)
Organism: Homo sapiens

- alvocidib promotes the reaction [the compound results in increased apoptotic process], in Bone and Bones, Tumor Cells, Cultured (PMID 25944566)
- BCL2L11 mutant form inhibits the reaction [the compound results in increased apoptotic process], in Liver, Cell Line, Tumor (PMID 26575167)
- [BCL2L1 protein co-treated with RAD51 protein] inhibits the reaction [[GNAQ gene mutant form results in increased susceptibility to the compound] which results in increased apoptotic process], in Uvea, Melanocytes, Cell Line, Tumor (PMID 26397223)
- BRD4 mutant form inhibits the reaction [EGFR gene mutant form promotes the reaction [the compound results in increased apoptotic process]], in Brain, Cell Line, Tumor (PMID 26455392)
- dinaciclib promotes the reaction [the compound results in increased apoptotic process], in Bone and Bones, Tumor Cells, Cultured (PMID 25944566)
- EGFR gene mutant form promotes the reaction [the compound results in increased apoptotic process], in Brain, Cell Line, Tumor (PMID 26455392)
- FOXG1 mutant form inhibits the reaction [EGFR gene mutant form promotes the reaction [the compound results in increased apoptotic process]], in Brain, Cell Line, Tumor (PMID 26455392)
- [GNAQ gene mutant form results in increased susceptibility to the compound] which results in increased apoptotic process, in Uvea, Melanocytes, Cell Line, Tumor (PMID 26397223)
- ibrutinib promotes the reaction [the compound results in increased apoptotic process], in Lymphocytes, Cell Line, Tumor (PMID 26254443)
- the compound analog results in increased apoptotic process, in Blood, Cell Line, Tumor (PMID 25989842)
- the compound analog results in increased apoptotic process, in Jurkat Cells (PMID 25989842)
- the compound analog results in increased apoptotic process, in Blood, Tumor Cells, Cultured (PMID 25989842)
- the compound inhibits the reaction [Hydrogen Peroxide results in increased apoptotic process], in Trophoblasts, Cell Line, Transformed (PMID 33094643)
- the compound inhibits the reaction [MRK 003 results in increased apoptotic process], in Brain, Cell Line, Tumor (PMID 26115193)
- the compound promotes the reaction [alvocidib results in increased apoptotic process], in Bone and Bones, Tumor Cells, Cultured (PMID 25944566)
- the compound promotes the reaction [dinaciclib results in increased apoptotic process], in Bone and Bones, Tumor Cells, Cultured (PMID 25944566)
- the compound promotes the reaction [ibrutinib results in increased apoptotic process], in Lymphocytes, Cell Line, Tumor (PMID 26254443)
- the compound promotes the reaction [Panobinostat results in increased apoptotic process], in HL-60 Cells (PMID 24435446)
- the compound promotes the reaction [Panobinostat results in increased apoptotic process], in Blood, Cell Line, Tumor (PMID 24435446)
- the compound promotes the reaction [Panobinostat results in increased apoptotic process], in Blood, Tumor Cells, Cultured (PMID 24435446)
- the compound promotes the reaction [Panobinostat results in increased apoptotic process], in Brain, Cell Line, Tumor (PMID 26733615)
- the compound promotes the reaction [ponatinib results in increased apoptotic process], in Blood, Cell Line, Tumor (PMID 25053825)
- the compound promotes the reaction [quizartinib results in increased apoptotic process], in Blood, Cell Line, Tumor (PMID 25053825)
- the compound promotes the reaction [TNFSF10 protein results in increased apoptotic process], in Lung, Cell Line, Tumor (PMID 26415225)
- the compound promotes the reaction [Vorinostat results in increased apoptotic process], in Pancreas, Cell Line, Tumor (PMID 26390243)
- the compound results in increased apoptotic process, in Blood Cells, Tumor Cells, Cultured (PMID 21814200)
- the compound results in increased apoptotic process, in Blood Cells, Cell Line, Tumor (PMID 21814200)
- the compound results in increased apoptotic process, in HL-60 Cells (PMID 21814200, 24435446)
- the compound results in increased apoptotic process, in Epithelial Cells, Cell Line, Tumor (PMID 20871596)
- the compound results in increased apoptotic process, in Blood, Cell Line, Tumor (PMID 21949397, 22904298, 24394663)
- the compound results in increased apoptotic process, in Stem Cells (PMID 23249862)
- the compound results in increased apoptotic process, in Brain, Tumor Cells, Cultured (PMID 23403638, 24297863)
- the compound results in increased apoptotic process, in Peripheral Nervous System, Tumor Cells, Cultured (PMID 23430699)
- the compound results in increased apoptotic process, in Lymphocytes, Cell Line, Tumor (PMID 23792448, 26254443)
- the compound results in increased apoptotic process, in Brain, Cell Line, Tumor (PMID 24231268, 24297863, 26455392)
- the compound results in increased apoptotic process, in Bone and Bones, Cell Line, Tumor (PMID 24646477, 25307878)
- the compound results in increased apoptotic process, in Prostate, Cell Line, Tumor (PMID 24759320)
- the compound results in increased apoptotic process, in B-Lymphocytes, Cell Line, Tumor (PMID 25049379)
- the compound results in increased apoptotic process, in Lung, Cell Line, Tumor (PMID 26415225)
- the compound results in increased apoptotic process, in MCF-7 Cells (PMID 26378038)
- the compound results in increased apoptotic process, in Breast, Cell Line, Tumor (PMID 26378038)
- the compound results in increased apoptotic process, in Pulmonary Artery, Muscle, Smooth, Vascular, Cells, Cultured (PMID 26224795)
- the compound results in increased apoptotic process, in Mast Cells, Cell Line, Tumor (PMID 26055303)
- the compound results in increased apoptotic process, in Pancreas, Tumor Cells, Cultured (PMID 25961927)
- the compound results in increased apoptotic process, in Bone and Bones, Tumor Cells, Cultured (PMID 25944566)
- the compound results in increased apoptotic process, in Ovary, Cell Line, Tumor (PMID 25762632)
- the compound results in increased apoptotic process, in Blood, Tumor Cells, Cultured (PMID 24394663, 24435446, 25009295)
- the compound results in increased apoptotic process, in Liver, Cell Line, Tumor (PMID 26575167)
- the compound results in increased apoptotic process, in Skin, Cell Line, Tumor (PMID 27169980)
- midostaurin promotes the reaction [the compound results in increased apoptotic process], in Mast Cells, Cell Line, Tumor (PMID 26055303)
- NPM1 gene mutant form promotes the reaction [the compound results in increased apoptotic process], in Blood, Cell Line, Tumor (PMID 24435446)
- palbociclib promotes the reaction [the compound results in increased apoptotic process], in Lymphocytes, Cell Line, Tumor (PMID 26254443)
- palbociclib promotes the reaction [the compound results in increased apoptotic process], in Lymphocytes, Tumor Cells, Cultured (PMID 26254443)
- Panobinostat promotes the reaction [the compound results in increased apoptotic process], in Lymphocytes, Cell Line, Tumor (PMID 26254443)
- Panobinostat promotes the reaction [the compound results in increased apoptotic process], in Lymphocytes, Tumor Cells, Cultured (PMID 26254443)
- Panobinostat promotes the reaction [the compound results in increased apoptotic process], in HL-60 Cells (PMID 24435446)
- Panobinostat promotes the reaction [the compound results in increased apoptotic process], in Blood, Cell Line, Tumor (PMID 24435446)
- Panobinostat promotes the reaction [the compound results in increased apoptotic process], in Blood, Tumor Cells, Cultured (PMID 24435446)
- Panobinostat promotes the reaction [the compound results in increased apoptotic process], in Brain, Cell Line, Tumor (PMID 26733615)
- ponatinib promotes the reaction [the compound results in increased apoptotic process], in Blood, Cell Line, Tumor (PMID 25053825)
- quizartinib promotes the reaction [the compound results in increased apoptotic process], in Blood, Cell Line, Tumor (PMID 25053825)
- SOX9 mutant form inhibits the reaction [EGFR gene mutant form promotes the reaction [the compound results in increased apoptotic process]], in Brain, Cell Line, Tumor (PMID 26455392)
- [TNFSF10 protein co-treated with the compound] results in increased apoptotic process, in Lung, Cell Line, Tumor (PMID 26415225)
- TP53 gene mutant form inhibits the reaction [the compound results in increased apoptotic process], in Brain, Cell Line, Tumor (PMID 24231268)
- Tretinoin promotes the reaction [the compound results in increased apoptotic process], in Mast Cells, Cell Line, Tumor (PMID 26055303)
- Vemurafenib promotes the reaction [the compound results in increased apoptotic process], in Skin, Cell Line, Tumor (PMID 27169980)
- venetoclax promotes the reaction [the compound results in increased apoptotic process], in Lymphocytes, Cell Line, Tumor (PMID 26254443)
- venetoclax promotes the reaction [the compound results in increased apoptotic process], in Lymphocytes, Tumor Cells, Cultured (PMID 26254443)
- the compound results in decreased ATP biosynthetic process, in HL-60 Cells (PMID 26036281)
- the compound results in decreased ATP biosynthetic process, in Lung, Cell Line, Tumor (PMID 26036281)
- the compound results in decreased ATP biosynthetic process, in Ovary, Cell Line, Tumor (PMID 25762632)
- LDHA mutant form inhibits the reaction [the compound results in decreased ATP biosynthetic process], in Ovary, Cell Line, Tumor (PMID 25762632)
- the compound inhibits the reaction [Hydrogen Peroxide results in decreased cell chemotaxis], in Trophoblasts, Cell Line, Transformed (PMID 33094643)
- the compound inhibits the reaction [VEGFA protein results in increased cell chemotaxis], in Human Umbilical Vein Endothelial Cells (PMID 27044328)
- [THZ1 compound co-treated with the compound] affects cell cycle phase, in Cell Line, Tumor (PMID 30127528)
- 3-deazaneplanocin promotes the reaction [the compound results in increased cell death], in Blood, Cell Line, Tumor (PMID 23538750)
- AZD 6244 promotes the reaction [the compound promotes the reaction [mocetinostat results in increased cell death]], in Breast, Cell Line, Tumor (PMID 26378038)
- AZD 6244 promotes the reaction [the compound results in increased cell death], in Breast, Cell Line, Tumor (PMID 26378038)
- AZD 6244 promotes the reaction [mocetinostat promotes the reaction [the compound results in increased cell death]], in Breast, Cell Line, Tumor (PMID 26378038)
- dactolisib promotes the reaction [the compound results in increased cell death], in Blood, Cell Line, Tumor (PMID 25640480)
- dactolisib promotes the reaction [the compound results in increased cell death], in Blood, Tumor Cells, Cultured (PMID 25640480)
- [Dexamethasone co-treated with the compound] results in increased cell death, in Blood, Cell Line, Tumor (PMID 23872705)
- Dexamethasone promotes the reaction [the compound results in increased cell death], in Blood, Cell Line, Tumor (PMID 23872705)
- [the compound co-treated with dactolisib] results in increased cell death, in Blood, Cell Line, Tumor (PMID 25640480)
- [the compound co-treated with dactolisib] results in increased cell death, in T-Lymphocytes, Cell Line, Tumor (PMID 25640480)
- [the compound co-treated with mirdametinib] results in increased cell death, in Peripheral Nervous System, Cell Line, Tumor (PMID 25119042)
- [the compound co-treated with tetraarsenic tetrasulfide] results in increased cell death, in Colon, Cell Line, Tumor (PMID 26586936)
- the compound promotes the reaction [3-deazaneplanocin results in increased cell death], in Blood, Cell Line, Tumor (PMID 23538750)
- the compound promotes the reaction [dactolisib results in increased cell death], in Blood, Tumor Cells, Cultured (PMID 25640480)
- the compound promotes the reaction [mocetinostat results in increased cell death], in MCF-7 Cells (PMID 26378038)
- the compound promotes the reaction [mocetinostat results in increased cell death], in Breast, Cell Line, Tumor (PMID 26378038)
- the compound promotes the reaction [Panobinostat results in increased cell death], in Brain, Cell Line, Tumor (PMID 26733615)
- the compound promotes the reaction [tetraarsenic tetrasulfide results in increased cell death], in Stomach, Cell Line, Tumor (PMID 26586936)
- the compound promotes the reaction [tetraarsenic tetrasulfide results in increased cell death], in HCT116 Cells (PMID 26586936)
- the compound promotes the reaction [Valproic Acid results in increased cell death], in MCF-7 Cells (PMID 26378038)
- the compound promotes the reaction [Valproic Acid results in increased cell death], in Breast, Cell Line, Tumor (PMID 26378038)
- the compound promotes the reaction [venetoclax results in increased cell death], in Blood, Cell Line, Tumor (PMID 25373508)
- the compound results in increased cell death, in Blood, Stem Cells, Tumor Cells, Cultured (PMID 25053825)
- the compound results in increased cell death, in Pancreas, Cell Line, Tumor (PMID 26390243)
- the compound results in increased cell death, in MCF-7 Cells (PMID 26378038)
- the compound results in increased cell death, in Breast, Cell Line, Tumor (PMID 26378038)
- the compound results in increased cell death, in Ovary, Tumor Cells, Cultured (PMID 25762632)
- the compound results in increased cell death, in Blood, Cell Line, Tumor (PMID 23538750, 23872705, 25640480)
- the compound results in increased cell death, in Blood, Tumor Cells, Cultured (PMID 25373508, 25640480)
- the compound results in increased cell death, in Thorax, Cell Line, Tumor (PMID 24518598)
- the compound results in increased cell death, in Lung, Cell Line, Tumor (PMID 24518598)
- the compound results in increased cell death, in Larynx, Cell Line, Tumor (PMID 24518598)
- the compound results in increased cell death, in Jurkat Cells (PMID 23872705)
- the compound results in increased cell death, in Myeloid Cells, Tumor Cells, Cultured (PMID 23872705)
- the compound results in increased cell death, in B-Lymphocytes, Tumor Cells, Cultured (PMID 23872705)
- the compound results in increased cell death, in Stomach, Cell Line, Tumor (PMID 26586936)
- the compound results in increased cell death, in HCT116 Cells (PMID 26586936)
- the compound results in increased cell death, in Colon, Cell Line, Tumor (PMID 26586936)
- the compound results in increased cell death, in Thyroid Gland, Cell Line, Tumor (PMID 26707881, 26911376)
- the compound results in increased cell death, in Brain, Cell Line, Tumor (PMID 26733615)
- the compound results in increased cell death, in Bone and Bones, Cell Line, Tumor (PMID 27006472, 27259270)
- the compound results in increased cell death, in Skin, Cell Line, Tumor (PMID 27169980)
- MCM5 protein inhibits the reaction [the compound results in increased cell death], in Thyroid Gland, Cell Line, Tumor (PMID 26911376)
- mocetinostat promotes the reaction [the compound results in increased cell death], in MCF-7 Cells (PMID 26378038)
- mocetinostat promotes the reaction [the compound results in increased cell death], in Breast, Cell Line, Tumor (PMID 26378038)
- MYC protein affects the reaction [[the compound co-treated with dactolisib] results in increased cell death], in T-Lymphocytes, Cell Line, Tumor (PMID 25640480)
- Panobinostat promotes the reaction [the compound results in increased cell death], in Brain, Cell Line, Tumor (PMID 26733615)
- ponatinib promotes the reaction [the compound results in increased cell death], in Blood, Stem Cells, Tumor Cells, Cultured (PMID 25053825)
- quizartinib promotes the reaction [the compound results in increased cell death], in Blood, Stem Cells, Tumor Cells, Cultured (PMID 25053825)
- tetraarsenic tetrasulfide promotes the reaction [the compound results in increased cell death], in Stomach, Cell Line, Tumor (PMID 26586936)
- tetraarsenic tetrasulfide promotes the reaction [the compound results in increased cell death], in HCT116 Cells (PMID 26586936)
- trametinib promotes the reaction [the compound results in increased cell death], in Skin, Cell Line, Tumor (PMID 27169980)
- trametinib promotes the reaction [Vemurafenib promotes the reaction [the compound results in increased cell death]], in Skin, Cell Line, Tumor (PMID 27169980)
- Valproic Acid promotes the reaction [the compound results in increased cell death], in MCF-7 Cells (PMID 26378038)
- Valproic Acid promotes the reaction [the compound results in increased cell death], in Breast, Cell Line, Tumor (PMID 26378038)
- [Vemurafenib co-treated with the compound] results in increased cell death, in Skin, Cell Line, Tumor (PMID 27169980)
- Vemurafenib promotes the reaction [the compound results in increased cell death], in Skin, Cell Line, Tumor (PMID 27169980)
- ZSTK474 promotes the reaction [the compound results in increased cell death], in Blood, Cell Line, Tumor (PMID 25640480)
- [the compound inhibits the reaction [EPO protein results in increased cell population proliferation]] which results in increased cell differentiation, in Blood, Cell Line, Tumor (PMID 23137537)
- [the compound results in decreased expression of SOX2 protein] which results in increased cell differentiation, in Lung, Cell Line, Tumor (PMID 24736545)
- the compound results in increased cell differentiation, in Lung, Cell Line, Tumor (PMID 24736545)
- [the compound results in increased cell differentiation] which results in increased expression of IVL protein, in Lung, Cell Line, Tumor (PMID 24736545)
- the compound inhibits the reaction [ERG protein results in decreased cell migration], in Prostate, Cell Line, Tumor (PMID 24759320)
- the compound inhibits the reaction [ERG protein results in decreased cell migration], in Prostate, Cell Line, Transformed (PMID 24759320)
- the compound inhibits the reaction [[PDGFB protein binds to PDGFB protein] which results in increased cell migration], in Lung, Fibroblasts, Cells, Cultured (PMID 23759512)
- the compound inhibits the reaction [STK11 mutant form results in increased cell migration], in Lung, Cell Line, Tumor (PMID 24793789)
- the compound results in decreased cell migration, in Prostate, Cell Line, Tumor (PMID 24759320)
- the compound results in decreased cell migration, in Lung, Cell Line, Tumor (PMID 24793789)
- the compound results in decreased cell migration, in Human Umbilical Vein Endothelial Cells (PMID 26908627)
- the compound results in decreased cell migration, in Bone and Bones, Cell Line, Tumor (PMID 27006472)
- 3-deazaneplanocin promotes the reaction [the compound results in decreased cell population proliferation], in Blood, Cell Line, Tumor (PMID 23538750)
- (arginine)9-cysteinyl-glutaminyl-cysteinyl-arginyl-arginyl-lysyl-asparagine promotes the reaction [the compound results in decreased cell population proliferation], in Lung, Cell Line, Tumor (PMID 26833129)
- BCL2L1 mutant form inhibits the reaction [the compound results in increased cell population proliferation], in Brain, Tumor Cells, Cultured (PMID 23403638)
- BRD2 mutant form promotes the reaction [the compound results in decreased cell population proliferation], in B-Lymphocytes, Cell Line, Tumor (PMID 25049379)
- BRD4 mutant form promotes the reaction [the compound results in decreased cell population proliferation], in B-Lymphocytes, Cell Line, Tumor (PMID 25049379)
- Butyric Acid promotes the reaction [the compound results in decreased cell population proliferation], in Blood, Cell Line, Tumor (PMID 24403256)
- Cytarabine promotes the reaction [the compound results in decreased cell population proliferation], in Blood, Tumor Cells, Cultured (PMID 23249862)
- Daunorubicin promotes the reaction [the compound results in decreased cell population proliferation], in Blood, Cell Line, Tumor (PMID 24403256)
- Dexamethasone promotes the reaction [the compound results in decreased cell population proliferation], in Myeloid Cells, Tumor Cells, Cultured (PMID 23872705)
- [Etoposide co-treated with Carboplatin] promotes the reaction [the compound results in decreased cell population proliferation], in Lung, Cell Line, Tumor (PMID 26683772)
- FOXM1 protein inhibits the reaction [the compound results in decreased cell population proliferation], in Ovary, Cell Line, Tumor (PMID 26877780)
- [GNAQ gene mutant form results in increased susceptibility to the compound] which results in decreased cell population proliferation, in Uvea, Melanocytes, Cell Line, Tumor (PMID 26397223)
- ibrutinib promotes the reaction [the compound results in decreased cell population proliferation], in Lymphocytes, Cell Line, Tumor (PMID 26254443)
- IKBKB protein inhibits the reaction [the compound results in decreased cell population proliferation], in B-Lymphocytes, Cell Line, Tumor (PMID 25049379)
- IKBKB protein mutant form inhibits the reaction [the compound results in decreased cell population proliferation], in B-Lymphocytes, Cell Line, Tumor (PMID 25049379)
- Imatinib Mesylate promotes the reaction [the compound results in decreased cell population proliferation], in Blood, Cell Line, Tumor (PMID 24435449)
- the compound affects cell population proliferation, in MCF-7 Cells (PMID 24874954)
- the compound affects cell population proliferation, in B-Lymphocytes, Cell Line, Tumor (PMID 26051217)
- the compound analog results in decreased cell population proliferation, in Jurkat Cells (PMID 25989842)
- the compound analog results in decreased cell population proliferation, in Blood, Cell Line, Tumor (PMID 25989842)
- [the compound co-treated with Doxorubicin] results in decreased cell population proliferation, in Bone and Bones, Tumor Cells, Cultured (PMID 25944566)
- [the compound co-treated with Sirolimus] results in decreased cell population proliferation, in Bone and Bones, Cell Line, Tumor (PMID 25307878)
- [the compound co-treated with Vorinostat] results in decreased cell population proliferation, in Lung, Tumor Cells, Cultured (PMID 26390243)
- the compound deficiency inhibits the reaction [the compound affects cell population proliferation], in B-Lymphocytes, Cell Line, Tumor (PMID 26051217)
- the compound inhibits the reaction [EPO protein results in increased cell population proliferation], in Blood, Cell Line, Tumor (PMID 23137537)
- the compound inhibits the reaction [Estradiol results in increased cell population proliferation], in MCF-7 Cells (PMID 25721606)
- the compound inhibits the reaction [Estradiol results in increased cell population proliferation], in Breast, Cell Line, Tumor (PMID 25721606)
- the compound inhibits the reaction [Hydrogen Peroxide results in decreased cell population proliferation], in Lung, Cell Line (PMID 24763052)
- the compound inhibits the reaction [[PDGFB protein binds to PDGFB protein] which results in increased cell population proliferation], in Lung, Fibroblasts, Cells, Cultured (PMID 23759512)
- the compound inhibits the reaction [VEGFA protein results in increased cell population proliferation], in Human Umbilical Vein Endothelial Cells (PMID 27044328)
- the compound promotes the reaction [3-deazaneplanocin results in decreased cell population proliferation], in Blood, Cell Line, Tumor (PMID 23538750)
- the compound promotes the reaction [(arginine)9-cysteinyl-glutaminyl-cysteinyl-arginyl-arginyl-lysyl-asparagine results in decreased cell population proliferation], in Lung, Cell Line, Tumor (PMID 26833129)
- the compound promotes the reaction [Cytarabine results in decreased cell population proliferation], in Blood, Tumor Cells, Cultured (PMID 23249862)
- the compound promotes the reaction [Everolimus results in decreased cell population proliferation], in Breast, Cell Line, Tumor (PMID 25537515)
- the compound promotes the reaction [Everolimus results in decreased cell population proliferation], in MCF-7 Cells (PMID 25537515)
- the compound promotes the reaction [ibrutinib results in decreased cell population proliferation], in B-Lymphocytes, Cell Line, Tumor (PMID 25049379)
- the compound promotes the reaction [ibrutinib results in decreased cell population proliferation], in Lymphocytes, Cell Line, Tumor (PMID 26254443)
- the compound promotes the reaction [Panobinostat results in decreased cell population proliferation], in Blood, Cell Line, Tumor (PMID 24435446)
- the compound promotes the reaction [Panobinostat results in decreased cell population proliferation], in Brain, Cell Line, Tumor (PMID 26733615)
- the compound promotes the reaction [sapanisertib results in decreased cell population proliferation], in Skin, Cell Line, Tumor (PMID 26536665)
- the compound promotes the reaction [Sirolimus results in decreased cell population proliferation], in Bone and Bones, Cell Line, Tumor (PMID 25307878)
- the compound promotes the reaction [Vemurafenib results in decreased cell population proliferation], in Skin, Cell Line, Tumor (PMID 27169980)
- the compound promotes the reaction [Vincristine results in decreased cell population proliferation], in Blood, Cell Line, Tumor (PMID 24930440)
- the compound promotes the reaction [Vorinostat results in decreased cell population proliferation], in Pancreas, Cell Line, Tumor (PMID 26390243)
- the compound results in decreased cell population proliferation, in HL-60 Cells (PMID 21814200, 24435446)
- the compound results in decreased cell population proliferation, in Blood Cells, Tumor Cells, Cultured (PMID 21814200)
- the compound results in decreased cell population proliferation, in Blood Cells, Cell Line, Tumor (PMID 21814200)
- the compound results in decreased cell population proliferation, in Epithelial Cells, Cell Line, Tumor (PMID 20871596)
- the compound results in decreased cell population proliferation, in Blood, Cell Line, Tumor (PMID 21889194, 21949397, 22904298)
- the compound results in decreased cell population proliferation, in T-Lymphocytes (PMID 22802445)
- the compound results in decreased cell population proliferation, in Lung, Cell Line, Tumor (PMID 23129625, 23686307, 24736545)
- the compound results in decreased cell population proliferation, in Blood, Tumor Cells, Cultured (PMID 23249862, 24394663, 24930440)

Compound: (+)-JQ1 compound (MeSH C561695)
